# TMEM132C
Organism: Homo sapiens
Identifier: Q8N3T6
Protein name: Transmembrane protein 132C

Regulation collected from pathway and interaction resources:
FOXP3 (Forkhead box protein P3) regulates transcription of TMEM132C [HTRIdb; PMID 20554955]

Intercellular roles and location: cell surface, intracellular, plasma membrane transmembrane, transmembrane